dolichyl diphosphate (Homo sapiens): relations recorded in Recon X
The pairs below are inferred automatically from reactions and complexes. Any citations are for those, not for the pair itself.

dolichyl diphosphate is used to produce dolichyl phosphate(2-) [PMID 6243292, 12137737].